Possible Homo sapiens genes, matched automatically to the figure's text: TPM1, CXCL12, UBA7, SERPINB2, RRP12, PTGDR, PLEKHH2, MMRN1, KSR1, KIRREL3, IFI44L, GFRA1, GAS6, DOCK10, KIF2C, KIF25, GDF9, E2F3, ZNF502, STK32B, SGK1, SCN3A, SCAND3, LGR5, JAM2, CYTL1, CLSPN, CKAP2, CASP1, BEX1, ATR, ADH1B, KRT14, AR, PDC, MTOR

Caption: The effect of CXCL12 in the development of pancreatic ductal adenocarcinoma. A: The differential CXCL12 expression in pancreatic ductal adenocarcinoma (PDCA) and normal samples. The expression level of CXCL12 in tumor tissues is indicated in orange, and that in normal tissues is indicated in purple. Data source: UCSC XENA (https://xenabrowser.net/datapages/) RNAseq data in TPM format for The Cancer Genome Atlas (TCGA) and GTEx processed uniformly through the Toil process[]. PAAD (pancreatic cancer) data were extracted from TCGA, and corresponding normal sample data were from GTEx. Significance markers: NS, P ≥ 0.05, aP < 0.05, bP < 0.01, cP < 0.001; B: The expression level of CXCL12 and its relationship to 24 immune cell infiltration levels in PDCA. Data source: RNAseq data and clinical data in level 3 HTSeq-FPKM format from the TCGA (https://portal.gdc.cancer.gov/) PAAD (pancreatic cancer) project. Data filtering: Removal of paraneoplastic tissue; C: The expression level of CXCL12 and its relationship to the T cell infiltration level in PDCA; D and E: Pathway analysis of differentially expressed genes under all treatment conditions (α, β, and γ CXCL12 isoforms); D: CXCL12 α isoform vs control; E: CXCL12 β isoform vs control; F: CXCL12 γ isoform vs control.
Paper: Microarray analysis to explore the effect of CXCL12 isoforms in a pancreatic pre-tumor cell model. Yan-Dong Miao, et al. World J Gastroenterol. 2021 Dec 21;27(47):8194-8198. PMC8704271, F1
Pathway figure: Microarray analysis to explore the effect of CXCL12 isoforms in a pancreatic pre-tumor cell model
